KLRD1
Organism: Homo sapiens
Protein name: Natural killer cells antigen CD94

Ligands in cell-cell communication lists:
HLA-G (HLA class I histocompatibility antigen, alpha chain G): listed by CellTalkDB, Cellinker (via LIANA), ConnectomeDB2025, LIANA consensus, LRdb, NicheNet v1, NicheNet v2, OmniPath ligrecextra, Ramilowski 2015, connectomeDB2020, iTALK; plasma membrane ligand; literature supported; stimulation; PMID 9405670, 9295021, 18083576, 18332182, 16189514, 18448674
HLA-B (HLA class I histocompatibility antigen, B alpha chain): listed by CellTalkDB, Cellinker (via LIANA), ConnectomeDB2025, LIANA consensus, LRdb, NicheNet v2, OmniPath ligrecextra, Ramilowski 2015, connectomeDB2020, iTALK; plasma membrane ligand; literature supported; stimulation; PMID 8046333, 16189514, 9295021, 9405670
HLA-E (HLA class I histocompatibility antigen, alpha chain E): listed by Baccin 2019 (via LIANA), CellTalkDB, ConnectomeDB2025, LRdb, NicheNet v1, NicheNet v2, OmniPath ligrecextra, Ramilowski 2015, connectomeDB2020, iTALK; plasma membrane ligand; literature supported; stimulation; PMID 9486650, 14734748, 9815261, 9886400, 18448674, 16189514, 18332182, 18083576
B2M (Beta-2-microglobulin): listed by CellTalkDB, EMBRACE (via LIANA), LIANA consensus, LRdb, NicheNet v2, OmniPath ligrecextra, Ramilowski 2015, iTALK; putative; PMID 32196115, 18448674, 18083576
HLA-A (HLA class I histocompatibility antigen, A alpha chain): listed by Baccin 2019 (via LIANA), NicheNet v2
PIK3CB (Phosphatidylinositol 4,5-bisphosphate 3-kinase catalytic subunit beta isoform): listed by NicheNet v1; predicted
TYROBP (TYRO protein tyrosine kinase-binding protein): listed by NicheNet v2